One subsystem of OptFlux repository model iAK692, a genome-scale metabolic model of an organism that the file does not name: 16 reactions and 15 genes.

- 2 pyruvate + H+ -> 2-acetolactate + CO2 in the cytosol. SP0066 (EC 2.2.1.6), encoded by SPLC1_S240980 and SPLC1_S531590 and SPLC1_S060570.
- 2-acetolactate + NADPH + H+ -> 2,3-Dihydroxy-isovalerate + NADP+ in the cytosol. SP0067 (EC 1.1.1.86), encoded by SPLC1_S207170 or SPLC1_S207160.
- 2,3-Dihydroxy-isovalerate -> 2-oxoisovalerate + H2O in the cytosol. SP0068 (EC 4.2.1.9), encoded by SPLC1_S082840.
- 2-oxoisovalerate + L-glutamate -> L-valine + alpha-ketoglutarate in the cytosol. SP0069 (EC 2.6.1.42), encoded by SPLC1_S041590.
- 2-keto-3-methyl-valerate + L-glutamate <-> alpha-ketoglutarate + L-isoleucine in the cytosol. SP0078 (EC 2.6.1.42), encoded by SPLC1_S041590.
- 2-oxoisovalerate + acetyl-CoA + H2O -> (2S)-2-isopropylmalate + CoA in the cytosol. SP0084 (EC 2.3.3.13), encoded by SPLC1_S170370 or SPLC1_S060560.
- (2S)-2-isopropylmalate <-> 2-isopropylmaleate + H2O in the cytosol. SP0082 (EC 4.2.1.33), encoded by SPLC1_S130910 and SPLC1_S130920.
- 2-isopropylmaleate + H2O -> 3-isopropylmalate in the cytosol. SP0083 (EC 4.2.1.33), encoded by SPLC1_S130910 and SPLC1_S130920.
- 3-isopropylmalate + NAD+ -> 2-isopropyl-3-oxosuccinate + NADH + H+ in the cytosol. SP0080 (EC 1.1.1.85), encoded by SPLC1_S370450.
- 2-isopropyl-3-oxosuccinate + H+ -> 4-Methyl-2-oxopentanoate + CO2 in the cytosol. SP0081, encoded by SPLC1_S370450.
- 4-Methyl-2-oxopentanoate + L-glutamate -> L-leucine + alpha-ketoglutarate in the cytosol. SP0079 (EC 2.6.1.42), encoded by SPLC1_S041590.
- L-threonine <-> 2-oxobutanoate + NH4+ in the cytosol. SP0085 (EC 4.3.1.19), encoded by SPLC1_S340090 or SPLC1_S081830.
- pyruvate + 2-oxobutanoate + H+ -> 2-aceto-2-hydroxy-butyrate + CO2 in the cytosol. SP0063 (EC 2.2.1.6), encoded by SPLC1_S240980 and SPLC1_S531590 and SPLC1_S060570.
- 2-aceto-2-hydroxy-butyrate + NADPH + H+ <-> 2,3-dihydroxy-3-methylvalerate + NADP+ in the cytosol. SP0064 (EC 1.1.1.86), encoded by SPLC1_S207170 or SPLC1_S207160.
- 2,3-dihydroxy-3-methylvalerate -> 2-keto-3-methyl-valerate + H2O in the cytosol. SP0065 (EC 4.2.1.9), encoded by SPLC1_S082840.
- 3-Hydroxy-isobutyrate + NAD+ <-> Methylmalonate-semialdehyde + NADH + H+ in the cytosol. SP0086 (EC 1.1.1.31), encoded by SPLC1_S130890. Closed in the default model.

Genes: SPLC1_S240980, SPLC1_S531590, SPLC1_S060570, SPLC1_S207170, SPLC1_S207160, SPLC1_S082840, SPLC1_S041590, SPLC1_S370450, SPLC1_S130910, SPLC1_S130920, SPLC1_S170370, SPLC1_S060560, SPLC1_S340090, SPLC1_S081830, SPLC1_S130890

Subsystem: Valine, Leucine, and Isoleucine Metabolism